MNXR189279: reaction in the MetaNetX namespace

Reaction: xanthan + di-trans,octa-cis-undecaprenyl diphosphate = 6-O-acetyl-beta-D-mannosyl-(1,4)-beta-D-glucoronate-(1,2)-alpha-N-acetyl-D-mannosyl-(1,3)-beta-D-glucosyl-(1,4)-alpha-D-glucosyl-PP-Und
Not balanced or not checked.
Compounds:
- xanthan (MNXM1104691; metacycM:Xanthan), C70H100O57*2, charge -4, SMILES [*][C@H]1[C@H](O[C@H]2O[C@H](COC(C)=O)[C@@H](O)[C@H](O)[C@@H]2O[C@@H]2O[C@H](C(=O)[O-])[C@@H](O[C@@H]3O[C@@H]4COC(C)(C(=O)[O-])O[C@H]4[C@H](O)[C@@H]3O)[C@H](O)[C@H]2O)[C@@H](O)[C@H](O[C@H]2[C@H](O)[C@@H](O)[C@@H](O[C@H]3[C@H](O[C@H]4O[C@H](COC(C)=O)[C@@H](O)[C@H](O)[C@@H]4O[C@@H]4O[C@H](C(=O)[O-])[C@@H](O[C@@H]5O[C@@H]6COC(C)(C(=O)[O-])O[C@H]6[C@H](O)[C@@H]5O)[C@H](O)[C@H]4O)[C@@H](O)[C@H](O[C@H]4[C@H](O)[C@@H](O)[C@@H]([*])O[C@@H]4CO)O[C@@H]3CO)O[C@@H]2CO)O[C@@H]1CO
- di-trans,octa-cis-undecaprenyl diphosphate (MNXM1364683; chebi:58405), C55H89O7P2, charge -3, SMILES CC(C)=CCC/C(C)=C/CC/C(C)=C/CC/C(C)=C\CC/C(C)=C\CC/C(C)=C\CC/C(C)=C\CC/C(C)=C\CC/C(C)=C\CC/C(C)=C\CC/C(C)=C\COP(=O)([O-])OP(=O)([O-])[O-]
- 6-O-acetyl-beta-D-mannosyl-(1,4)-beta-D-glucoronate-(1,2)-alpha-N-acetyl-D-mannosyl-(1,3)-beta-D-glucosyl-(1,4)-alpha-D-glucosyl-PP-Und (MNXM12362; metacycM:CPD-12782), C89H141O35P2, charge -3, SMILES C/C=C(/C)CC/C=C(/C)CC/C=C(/C)CC/C=C(/C)CC/C=C(/C)CC/C=C(/C)CC/C=C(/C)CC/C=C(/C)CC/C=C(\C)CC/C=C(\C)CC/C=C(\C)COP(=O)([O-])OP(=O)([O-])O[C@H]1O[C@H](CO)[C@@H](O[C@@H]2O[C@H](CO)[C@@H](O)[C@H](O[C@H]3O[C@H](COC(C)=O)[C@@H](O)[C@H](O)[C@@H]3O[C@@H]3O[C@H](C(=O)[O-])[C@@H](O[C@@H]4O[C@H](COC(C)=O)[C@@H](O)[C@H](O)[C@@H]4O)[C@H](O)[C@H]3O)[C@H]2O)[C@H](O)[C@H]1O

The same reaction in each source database:
- MetaCyc RXN-11804: 6-O-acetyl-beta-D-mannosyl-(1,4)-beta-D-glucoronate-(1,2)-alpha-N-acetyl-D-mannosyl-(1,3)-beta-D-glucosyl-(1,4)-alpha-D-glucosyl-PP-Und => xanthan + di-trans,octa-cis-undecaprenyl diphosphate
